methylparaben
Xenopus laevis, Comparative Toxicogenomics Database, MeSH C015358

Methylparaben results in increased expression of mRNA:
- HSP70, PAX6.L (PMID 23637088)

Methylparaben results in decreased expression of mRNA:
- MYF5 (PMID 23637088)
